N5-acetyl-N5-hydroxy-L-ornithine (cpd23238) in ModelSEED biochemistry

formula C7H14N2O4, charge 0, mass 190.0; SMILES CC(=O)N(O)CCC[C@H]([NH3+])C(=O)[O-]; InChIKey LUZHSHCYVQASCO-LURJTMIESA-N

MetaCyc CPD-12101

Formed in:
- Acetyl-CoA + N5-hydroxy-L-ornithine <=> CoA + N5-acetyl-N5-hydroxy-L-ornithine (rxn21421)
Consumed in:
- 3 ATP + 3 Glycine + Fe+3 + 3 N5-acetyl-N5-hydroxy-L-ornithine <=> 3 H2O + 3 PPi + 3 AMP + 6 H+ + Ferrichrome (rxn41243)